Organism: Verminephrobacter eiseniae (strain EF01-2)

Sub-pathway: CoA from (R)-pantothenate
Step 1 of 5: Type III pantothenate kinase, gene coaX (Veis_2168), UniProt A1WJV9, EC 2.7.1.33
  (R)-pantothenate + ATP = (R)-4'-phosphopantothenate + ADP + H(+) [RHEA:16373]
  Cofactors: NH4(+), K(+)
  Location: Cytoplasm
  Function: Catalyzes the phosphorylation of pantothenate (Pan), the first step in CoA biosynthesis.
  Evidence for the pathway: by sequence model

Pathway: coenzyme A biosynthesis (cofactor biosynthesis) in Verminephrobacter eiseniae (strain EF01-2).
